Curated chemical-gene interactions, Comparative Toxicogenomics Database
Organism: Cricetulus griseus

The compound affects the localization of protein:
- PRKCA (PMID 23285216)

Compound: Oleic Acid (MeSH D019301)
